EC 2.7.1.23, NAD+ kinase (SABIO-RK enzyme)
Other names: ATP:NAD+ 2'-phosphotransferase; DPN kinase; nicotinamide adenine dinucleotide kinase (phosphorylating); nicotinamide adenine dinucleotide kinase; NAD kinase; NADK
Class: Transferases > Transferring phosphorous-containing groups > Phosphotransferases with an alcohol group as acceptor

Reactions measured:
- ATP + NAD+ <-> ADP + NADP+
- NAD+ + Polyphosphate <-> NADP+ + Polyphosphate
- NAD+ + Tetrapolyphosphate <-> NADP+ + Triphosphate